monoisopropanolamine
Mus musculus, Comparative Toxicogenomics Database, MeSH C008544

Effects on cell and tissue processes:
- [aristolochic acid I affects regulation of primary metabolic process] which affects the abundance of monoisopropanolamine, in Testis (PMID 31009690)
